MNXR182215: 4-hydroxybutyryl-CoA reductase

Reaction: NADH (MNXM10) + H(+) (MNXM1) + 4-hydroxybutanoyl-CoA (MNXM2334) = 4-hydroxybutyraldehyde (MNXM37518) + CoA (MNXM727276) + NAD(+) (MNXM8)
Mass and charge balanced.
Compounds:
- NADH (MNXM10; chebi:57945), C21H27N7O14P2, charge -2, SMILES NC(=O)C1=CN([C@@H]2O[C@H](COP(=O)([O-])OP(=O)([O-])OC[C@H]3O[C@@H](N4C=NC5=C4N=CN=C5N)[C@H](O)[C@@H]3O)[C@@H](O)[C@H]2O)C=CC1
- H(+) (MNXM1; mnx:PROTON), H, charge 1, SMILES [H+]
- 4-hydroxybutanoyl-CoA (MNXM2334; chebi:58574), C25H38N7O18P3S, charge -4, SMILES CC(C)(COP(=O)([O-])OP(=O)([O-])OC[C@H]1O[C@@H](N2C=NC3=C2N=CN=C3N)[C@H](O)[C@@H]1OP(=O)([O-])[O-])[C@@H](O)C(=O)NCCC(=O)NCCSC(=O)CCCO
- 4-hydroxybutyraldehyde (MNXM37518; metacycM:CPD-13555), C4H8O2, charge 0, SMILES O=CCCCO
- CoA (MNXM727276; chebi:57287), C21H32N7O16P3S, charge -4, SMILES CC(C)(COP(=O)([O-])OP(=O)([O-])OC[C@H]1O[C@@H](N2C=NC3=C2N=CN=C3N)[C@H](O)[C@@H]1OP(=O)([O-])[O-])[C@@H](O)C(=O)NCCC(=O)NCCS
- NAD(+) (MNXM8; chebi:57540), C21H26N7O14P2, charge -1, SMILES NC(=O)C1=CC=C[N+]([C@@H]2O[C@H](COP(=O)([O-])OP(=O)([O-])OC[C@H]3O[C@@H](N4C=NC5=C4N=CN=C5N)[C@H](O)[C@@H]3O)[C@@H](O)[C@H]2O)=C1

The same reaction in each source database:
- ModelSEED rxn37165 (4-hydroxybutyryl-CoA reductase; RXN-12594.c.metaexp.NAD_NADH): NADH + H+ + 4-Hydroxybutyryl-CoA = NAD + CoA + 4-hydroxybutanal
